Reaction: UDP + a sterol 3-beta-D-glucoside = UDP-alpha-D-glucose + a sterol
Not balanced or not checked.

The same reaction in each source database:
- MetaCyc: UDP-alpha-D-glucose + a sterol => a sterol 3-beta-D-glucoside + UDP + H+
- Rhea: a sterol + UDP-alpha-D-glucose = a sterol 3-beta-D-glucoside + UDP + H(+)
- ModelSEED: UDP-glucose + Sterols = UDP + Sterol-3-beta-D-glucosides

Names: sterol 3beta-glucosyltransferase
EC numbers: 2.4.1.173 (sterol 3beta-glucosyltransferase)
Source identifiers: MetaCyc STEROL-GLUCOSYLTRANSFERASE-RXN, Rhea 22724, ModelSEED rxn45072
MetaNetX MNXR152313
